Mir465c-2 (MGI:MGI:3718525)
GO-CAM causal activity model. Organism: Mus musculus.

Annotated activities:
- Mir465c-2 acts causally upstream of or within cellular response to leukemia inhibitory factor [PMID 20439489]